Reactions and enzymes of one metabolic pathway
1. lotaustralin + H2O = (2R)-2-hydroxy-2-methylbutanenitrile + D-glucose
   enzyme: beta-glucosidase (EC 3.2.1.21) [Homo sapiens GBA3; Escherichia coli K-12 bglX; Arabidopsis thaliana BGLU1, BGLU2, BGLU3, BGLU4, BGLU5, BGLU6, BGLU7, BGLU8, BGLU9, BGLU10, BGLU11, BGLU12]
   note: natural substrates
   ids: MetaCyc RXN-9674; BRENDA BS423804
2. (2R)-2-hydroxy-2-methylbutanenitrile = cyanide + butan-2-one
   enzyme: (R)-mandelonitrile lyase (EC 4.1.2.10) [Arabidopsis thaliana HNL, At1g73050]; aliphatic (R)-hydroxynitrile lyase (EC 4.1.2.46); (S)-hydroxynitrile lyase (EC 4.1.2.47)
   note: natural substrates
   ids: KEGG R09358; MetaCyc RXN-11733; BRENDA BR49335,BS1786,BS406962
Gene names in square brackets are Swiss-Prot proteins with that EC number.

Pathway: lotaustralin degradation (MetaCyc pathway; reactions matched in BKMS-react)